Activation of inflammation pathway leads to Increase, Liver fibrosis
Key event relationship 3756, AOP-Wiki
Upstream event: Activation of inflammation pathway
Downstream event: Increase, Liver fibrosis

Part of:
- Co-exposure to microplastics and cadmium leading to progression from NAFLD to liver tumorigenesis (AOP 638)